Reaction: diphosphate (MNXM11) + (+)-(2S,3R,9R)-pristinol (MNXM745426) = (2E,6E)-farnesyl diphosphate (MNXM1363833) + H2O (WATER)
Mass and charge balanced.
Compounds:
- diphosphate (MNXM11; chebi:33019), HO7P2, charge -3, SMILES [H]OP(=O)([O-])OP(=O)([O-])[O-]
- (+)-(2S,3R,9R)-pristinol (MNXM745426; chebi:138165), C15H26O, charge 0, SMILES C/C1=C2\CC[C@@H](C)[C@@H]2CC(C)(C)C[C@@H](O)C1
- (2E,6E)-farnesyl diphosphate (MNXM1363833; chebi:175763), C15H25O7P2, charge -3, SMILES CC(C)=CCC/C(C)=C/CC/C(C)=C/COP(=O)([O-])OP(=O)([O-])[O-]
- H2O (WATER; mnx:WATER), H2O, charge 0, SMILES [H]O[H]

The same reaction in each source database:
- KEGG: trans,trans-Farnesyl diphosphate + H2O <=> (+)-(2S,3R,9R)-Pristinol + Diphosphate
- MetaCyc: (2E,6E)-farnesyl diphosphate + H2O => (+)-(2S,3R,9R)-pristinol + diphosphate
- Rhea: (2E,6E)-farnesyl diphosphate + H2O = (+)-(2S,3R,9R)-pristinol + diphosphate
- ModelSEED: H2O + Farnesyldiphosphate = PPi + H+ + (+)-(2S,3R,9R)-pristinol

Names: (2E,6E)-farnesyl-diphosphate diphosphate-lyase [cyclizing, (+)-(2S,3R,9R)-pristinol-forming]; pristinol synthase
EC numbers: 4.2.3.182 (pristinol synthase)
Source identifiers: KEGG R11847, MetaCyc RXN-18887, Rhea 54372, ModelSEED rxn42695
MetaNetX MNXR170267
